Junb: innate immunity interactions
Curated in InnateDB. Organism: Mus musculus.

- Bcl11b interacts with Junb (physical association; Bcl11b dna). electrophoretic mobility supershift assay, epithelial cell, embryonic kidney cell line, PMID 22983707
- CCL2 interacts with Junb (physical association). electrophoretic mobility supershift assay, macrophage, ascites, PMID 14752027
- Ctla4 interacts with Junb (physical association; Ctla4 dna). electrophoretic mobility supershift assay, epithelial cell, embryonic kidney cell line, PMID 22983707
- Dmtf1 interacts with Junb (transcriptional regulation; Junb dna). chromatin immunoprecipitation assay, PMID 19816943
- ELF1 physically interacts with Junb (physical interaction). anti tag coimmunoprecipitation, PMID 7648395
- ETS1 physically interacts with Junb (physical interaction). anti tag coimmunoprecipitation, PMID 7648395
- FLI1 physically interacts with Junb (physical interaction). anti tag coimmunoprecipitation, PMID 7648395
- Fos interacts with Junb (physical association; Junb dna). coimmunoprecipitation, PMID 2498083; coimmunoprecipitation, macrophage, ascites, PMID 19251936
- Hdac2 interacts with Junb (physical association; Junb dna). chromatin immunoprecipitation assays, stem cell, blastocyst, PMID 16940178
- Il12b interacts with Junb (transcriptional regulation; Il12b dna). chromatin immunoprecipitation assay, dendritic cell, bone marrow-derived dendritic cell, PMID 20221401
- Il6 interacts with Junb (transcriptional regulation; Il6 dna). chromatin immunoprecipitation assay, dendritic cell, bone marrow-derived dendritic cell, PMID 20221401
- Junb interacts with Hdac1 (physical association; Junb dna). chromatin immunoprecipitation assays, stem cell, blastocyst, PMID 16940178
- Junb interacts with Il12rb2 (physical association; Il12rb2 dna). chromatin immunoprecipitation assay, CD8-positive, alpha-beta T cell, spleen, PMID 24584090
- Junb interacts with Il2ra (physical association; Il2ra dna). chromatin immunoprecipitation assay, CD8-positive, alpha-beta T cell, spleen, PMID 24584090
- Junb interacts with Prdm1 (physical association; Prdm1 dna). chromatin immunoprecipitation assay, CD8-positive, alpha-beta T cell, spleen, PMID 24584090
- Junb interacts with Prkcz (transcriptional regulation; Junb dna). acetylase assay, PMID 8666230
- Junb interacts with Stat3 (physical association; Junb dna). chromatin immunoprecipitation assays, pituitary gland tumor cell line, PMID 18927629
- Junb interacts with Tnf (transcriptional regulation; Tnf dna). chromatin immunoprecipitation assay, dendritic cell, bone marrow-derived dendritic cell, PMID 20221401
- Junb physically interacts with Sfpi1 (physical interaction). anti tag coimmunoprecipitation, PMID 7648395
- Stat4 interacts with Junb (transcriptional regulation; Junb dna). chromatin immunoprecipitation array, CD4-positive helper T cell, PMID 19710469